SPEG (SPEG complex locus)
Signalling relations curated in SPIKE. Organism: Homo sapiens.

- Upstream: ATM regulates (effect not stated) SPEG by phosphorylation [Matsuoka 2007, PMID 17525332]